The Lipase Atg15 (Atg15) Family (TC 8.A.178)

Transporter Classification Database family. Class 8: Accessory Factors Involved in Transport; subclass 8.A: Auxiliary transport proteins. Superfamily: Lipase/Toxin Superfamily. 8 transport systems.

8.A.178.1.1  Atg15 lipase, AUT5 or CVT17, of 520 aas and kone N-terminal TMS, catalyzes the hydrolysis of triacylglycerides to a fatty acid and a diacylglyceride. See the family description for an explanation of its function.
Example: Atg15 of Saccharomyces cerevisiae
Substrates: triglyceride
Protein: ATG15 (P25641) - Putative lipase ATG15 - Saccharomyces cerevisiae (strain ATCC 204508 / S288c) (Baker's yeast) - 1 TMS - Endosome / Single-pass type II membrane protein

8.A.178.1.2  Uncharacterized protein (probable lipase) of 456 aas and one N-terminal TMS.
Example: Putative lipase of Paenibacillus polymyxa
Protein: WP_215077193.1 - hypothetical protein - Paenibacillus polymyxa

8.A.178.1.3  Uncharacterized protein of 245 aas and one N-terminal TMS.
Example: UP of Chromatiales bacterium (ex Bugula neritina AB1)
Protein: OED36207.1 - hypothetical protein AB833_28205 - Chromatiales bacterium (ex Bugula neritina AB1)

8.A.178.1.4  Unharacterized protein of 343 aas and 1 N-terminal TMS.
Example: UP of Floricoccus penangensis
Protein: WP_070787486.1 - hypothetical protein - Floricoccus penangensis - 1 TMS

8.A.178.1.5  Uncharacterized protein of 1090 aas and ~13 TMSs in a 2 + 2 + 2 + 3 + 1 + 3 TMS arrangement. Only the C-terminal region (residues 855 - 1035) show similarity with other members of this family.
Example: UP of Piromyces sp. E2
Protein: OUM70562.1 - hypothetical protein PIROE2DRAFT_1077 - Piromyces sp. E2 - 12 TMS

8.A.178.1.6  Uncharacterized protein of 326 aas and possibly one central TMS.
Example: UP of Candidatus Gastranaerophilales bacterium HUM_15 (human gut metagenome)
Protein: DAB06794.1 - TPA_asm: hypothetical protein CPT95_09555 - Candidatus Gastranaerophilales bacterium HUM_15

8.A.178.1.7  Uncharacterized protein of 342 aas and one N-terminal TMS plus a possible central TMS.
Example: UP of Marchantia paleacea
Protein: KAG6546873.1 - hypothetical protein Mapa_011489 - Marchantia paleacea

8.A.178.1.8  Uncharacterized protein of 906 aas and possibly 9 TMSs in a 2 + 2 + 5 TMS arrangement.
Example: UP of Thecamonas trahens
Protein: XP_013762242.1 - hypothetical protein AMSG_01069 - Thecamonas trahens ATCC 50062 - 9 TMS